CSF1R: pathway-derived functional interactions
Reactome functional interaction network. Organism: Homo sapiens.

CSF1R acts on [activation] VAV3.
CSF1R acts on [catalysis, shared input] RPS27A, UBA52, UBB, UBC.
CSF1R acts on [catalysis] KRAS.
CSF1R is acted on by [activation, same complex, shared input] CSF1.
CSF1R is acted on by [activation] PTPN1, PTPN2.
CSF1R is functionally linked, without direction, to [same complex, shared input] BCAR1, CBL, FYN, GAB2, GAB3, GRAP2, GRB2, HCK, IL34, INPP5D, INPPL1, ITGAV, ITGB3, LYN, PIK3CA, PIK3CB, PIK3CD, PIK3R1, PLCG2, PTPN11, SDC1, SHC1, SOS1, SRC, STAT1, STAT3, THOC5, YES1.